Organism: Homo sapiens

Regulation collected from pathway and interaction resources:
Binding partners, no direction known: SMAD3 [HPRD, SPIKE; PMID 15231748]

Intercellular roles and location: intracellular, transmembrane

Target: ST6GALNAC2
Identifier: Q9UJ37
Protein name: Alpha-N-acetylgalactosaminide alpha-2,6-sialyltransferase 2